SynGO synapse annotation of Dnm3
Organism: Mus musculus
Type: Gene Ontology causal activity model
Rationale: The authors use dynamin 1 knock out (KO) mice, dynamin 3 KO mice and dynamin 1/3 double KO mice. Using cultured cortical neurons with vGlut1-pHlourin, they demonstrate in fig 4B that fluorescence recovery after stimulation, which is indicative of synaptic vesicle (SV) endocytosis is decreased in dynamin 1 KO mice, is not effected in dynamin 3 KO mice, but is dramatically reduced in dynamin 1/3 double KO mice. Thus, dynamin 1 and 3, which together account for the overwhelming majority of brain dynamin, cooperate in supporting optimal rates of synaptic vesicle endocytosis. Experimental description: From the abstract, "Although lack of dynamin 3 does not produce an overt phenotype in mice, it worsens the dynamin 1 KO phenotype, leading to perinatal lethality and a more severe defect in activity-dependent synaptic vesicle endocytosis".
Gene products: Dnm3

Annotated activities:
1. activity of Dnm3 [PMID 21689597]
   part of: synaptic vesicle endocytosis (occurs in neocortex) [PMID 21689597]